Possible Homo sapiens genes, matched automatically to the figure's text: SSB, 107966124, REST, CA1, CAD, CAST, RAD51C, RAD51B, BLM, SON, PYY, BAS, MALL, BED, BAD, RAD52, ATM, PALB2, BRCA2

Caption: Significantly enriched KEGG pathways associated with L. minor exposed to 3-keto-DON. DEGs are colored by fold-change compared to control group. (A) Homologous recombination; (B) Porphyrin and chlorophyll metabolism; (C) Photosynthesis; (D) Carbon fixation in photosynthetic organisms; (E) Photosynthesis—antenna proteins; (F) Isoquinoline alkaloid biosynthesis; (G) Nitrogen metabolism; (H) Tyrosine metabolism; (I) Linoleic acid metabolism; (J) Pentose phosphate pathway; (K) MapK signalling pathway; (L) Carbon metabolism; (M) α-linolenic acid metabolism; (N) Ubiquinone and other terpenoid-quinone biosynthesis; (O) Glyoxylate and decarboxylate metabolism; (P) Glycine, serine and threonine metabolism; (Q) Fatty acid metabolism; (R) Fatty acid biosynthesis; (S) DNA replication.
Paper: 3-keto-DON, but Not 3-epi-DON, Retains the in Planta Toxicological Potential after the Enzymatic Biotransformation of Deoxynivalenol. Xiu-Zhen Li, et al. Int J Mol Sci. 2022 Jul;23(13):7230. PMC9266554, F0
Pathway figure: 3-keto-DON, but Not 3-epi-DON, Retains the in Planta Toxicological Potential after the Enzymatic Biotransformation of Deoxynivalenol
